Organism: Bos taurus
Type: enzyme
General function: Involved in ferric iron binding
Specific function: Stores iron in a soluble, non-toxic, readily available form. Important for iron homeostasis. Iron is taken up in the ferrous form and deposited as ferric hydroxides after oxidation.

## Associated metabolites
Iron

Protein: Ferritin (UniProt A1XEB9, BMDBP01933)